Atamparib (USAN/INN)
KEGG drug D12408

[Properties]
  Formula: C20H23F6N7O3
  Exact mass: 523.1767
  Mol weight: 523.43

[Efficacy]
  Antineoplastic, PARP7 inhibitor

[Targets]
  TIPARP (PARP7)

[Classification]
  Target-based classification of drugs > Enzymes > Transferases (EC2) > Pentosyltransferases > TIPARP (PARP7)

[Cross-references]
  CAS: 2381037-82-5
  PubChem: 497620821
  PDB-CCD: QO4[PDBj]
